adenine and adenosine salvage III

Source: MetaCyc pathway diagram

Processes:
1. H+ + H2O + adenosine => inosine + ammonium
   catalysed by: Add (inhibited by p-chloromercuribenzoate, coformycin); adenosine deaminase; adenosine deaminase (inhibited by 2'-deoxycoformycin, EHNA)
2. phosphate + inosine <=> α-D-ribose-1-phosphate + hypoxanthine
   catalysed by: PNP; PpnP; XapA; DeoD (inhibited by formycin A, formycin B, N(6)-methylformycin A)
3. α-D-ribose-1-phosphate + adenine <=> phosphate + adenosine
   catalysed by: DeoD; PpnP; Pnp
4. PRPP + hypoxanthine <=> IMP + diphosphate
   catalysed by: hypoxanthine-guanine phosphoribosyltransferase; hypoxanthine (guanine) phosphoribosyltransferase; YDR399W; Gpt; adenine-guanine phosphoribosyltransferase; Hpt (needs or is activated by Mg2+) (inhibited by Zn2+, ppGpp, GMP, IMP, Ca2+, Ba2+, a 6-hydroxypurine nucleotide)

Identifier: PWY-6609
